Organism: Homo sapiens

Regulation collected from pathway and interaction resources:
- ERCC2 (General transcription and DNA repair factor IIH helicase subunit XPD) activates [this gene product] [DIP, HINT, HPRD, IntAct, NetPath, SIGNOR, SPIKE, Wang; PMID 16669699, 8652557, 19934020, 26340423, 27193682, 28902838, 30860024, 31110295, 31253769, 33166411, 33795473, 33902107, 33958484, 36201575, 37076618, 37148879, 38127763, 8152490, 10734072, 10024882]
- GTF2H4 (General transcription factor IIH subunit 4) activates [this gene product] [HINT, HPRD, NetPath, Wang; PMID 19172752, 26340423, 27193682, 28902838, 30860024, 31110295, 31253769, 33166411, 33707221, 33795473, 33902107, 33958484, 33961781, 36201575, 37076618, 37148879, 38127763, 9118947, 10734072]
- GTF2H1 (General transcription factor IIH subunit 1) activates [this gene product] [DIP, HINT, HPRD, Lit-BM-17, NetPath, Wang; PMID 8652557, 19934020, 26340423, 31110295, 33961781, 37076618, 9173976, 8194528, 9118947, 9130708, 10403766, 11259578, 15220921, 17643375, 10734072]
- CDK7 (Cyclin-dependent kinase 7) inhibits [this gene product] [HINT, HPRD, NetPath, PhosphoPoint, REACH, SIGNOR, Sparser; PMID 28977422, 29568061, 32707033, 33961781, 35271311, 9130708, 10734072, 30762924, 32226545, 33381997]
- BCR (Breakpoint cluster region protein) acts on [this gene product] [HINT, HPRD, Lit-BM-17, PhosphoPoint; PMID 10403766, 33961781, 9874796, 17643375]
- GTF2H3 (General transcription factor IIH subunit 3) activates [this gene product] [DIP, HINT, HPRD, NetPath, Wang; PMID 8652557, 33961781, 9118947, 10734072]
- XPA (DNA repair protein complementing XP-A cells) activates [this gene product] [HINT, Wang; PMID 31253769, 33166411, 37076618]
- ABL1 (Tyrosine-protein kinase ABL1) inhibits [this gene product] [SPIKE; PMID 20841568, 9874796]
- ERCC5 (DNA excision repair protein ERCC-5) activates [this gene product] [DIP, HINT, InnateDB, Wang; PMID 8652557, 33961781]
- CSNK2A1 (Casein kinase II subunit alpha) inhibits [this gene product] [HPRD, PhosphoSite, SIGNOR, iPTMnet, phosphoELM; PMID 15549133]
- CUL1+RBX1+SKP1 complex inhibits [this gene product] [SIGNOR; PMID 30762924]
- FBXL18 (F-box/LRR-repeat protein 18) inhibits [this gene product] [SIGNOR; PMID 30762924]
- Signalling regulators without a cited paper, each activates [this gene product]: CTDP1, DDB2 [Wang]
- hsa-miR-192-5p targets the mRNA of [this gene product] [miRTarBase; PMID 19074876, 21672525]
- Phosphorylation at Ser90 by CDK7 [PhosphoSite, REACH, SIGNOR, Sparser; PMID 30762924, 32226545, 33381997]
- Phosphorylation at Ser751 by CSNK2A1 [HPRD, KEA, PhosphoSite, SIGNOR, phosphoELM; PMID 15549133]
- Binding partners, no direction known: CCNH [HINT, HPRD, Lit-BM-17, NetPath, SPIKE; PMID 10734143, 19934020, 33707221, 33961781, 9118947, 15220921, 17643375, 26186194, 26340423, 10734072, 16189514]; GTF2E1 [HINT, HPRD, Wang; PMID 25492609, 31110295, 33902107, 37148879, 7926747, 8152490]; GTF2E2 [HINT, HPRD, Wang; PMID 7926747, 8152490]; GTF2H5 [DIP, HINT, HPRD, IntAct; PMID 16669699, 19172752, 15220921, 26340423, 26496610, 27193682, 28902838, 30860024, 31110295, 31253769, 33166411, 33707221, 33795473, 33902107, 33958484, 33961781, 36201575, 37076618, 37148879, 38127763]; KPNA3 [HuRI, IntAct; PMID 21988832, 32296183]; MNAT1 [HINT, HPRD, NetPath, SPIKE; PMID 26340423, 30860024, 31110295, 33707221, 33958484, 33961781, 36201575, 37148879, 9118947, 10734072, 16189514]; PSMC5 [HPRD, SPIKE; PMID 9173976, 16713569]; RAD52 [DIP, HPRD, SPIKE; PMID 12372413]; TP53 [HINT, HPRD, SPIKE; PMID 12379483, 7663514, 8612585, 16713569]; TRIM27 [HuRI, IntAct; PMID 31515488, 32296183]; XIAP [InnateDB, IntAct; PMID 25416956, 31515488]

Intercellular roles and location: intracellular
NetPath pathways: Androgen receptor (AR)

Target: ERCC3
Identifier: P19447
Protein name: General transcription and DNA repair factor IIH helicase/translocase subunit XPB